# sepiapterin reductase
KEGG ortholog K00072
Symbol: SPR
EC: 1.1.1.153

[Reactions catalysed]
* Tetrahydrobiopterin + NADP+ <=> 6-Lactoyl-5,6,7,8-tetrahydropterin + NADPH + H+ (R01813)
* 7,8-Dihydrobiopterin + NADP+ <=> Sepiapterin + NADPH + H+ (R02975)
* Tetrahydrobiopterin + 2 NADP+ <=> 6-Pyruvoyltetrahydropterin + 2 NADPH + 2 H+ (R08208)
* 6-Lactoyl-5,6,7,8-tetrahydropterin <=> 6-(1'-Hydroxy-2'-oxopropyl)-tetrahydropterin (R11762)
* 6-(1'-Hydroxy-2'-oxopropyl)-tetrahydropterin + NADP+ <=> 6-Pyruvoyltetrahydropterin + NADPH + H+ (R11763)

[Pathways]
* Folate biosynthesis (map00790)
* Metabolic pathways (map01100)
* Biosynthesis of cofactors (map01240)
* map04900 (map04900)

[Modules]
* Tetrahydrobiopterin biosynthesis, GTP => BH4 (M00842)

[Diseases]
* Sepiapterin reductase deficiency (H02597)

[Functional classification]
* KEGG Orthology (KO) > Brite Hierarchies > Protein families: signaling and cellular processes > Exosome
* Enzymes > 1. Oxidoreductases > 1.1  Acting on the CH-OH group of donors > 1.1.1  With NAD+ or NADP+ as acceptor > 1.1.1.153  sepiapterin reductase (L-erythro-7,8-dihydrobiopterin-forming)
* Exosome > Exosomal proteins > Exosomal proteins of other body fluids (saliva and urine)

[Genes in model organisms]
* Homo sapiens (human): SPR
* Mus musculus (house mouse): Spr
* Drosophila melanogaster (fruit fly): CG12116, Sptr
* Rattus norvegicus (rat): Spr
* Danio rerio (zebrafish): spra, sprb

[Cross-references]
* COG: COG1028
* GO: 0004757

[References]
* Kim YA et al. Characterization of recombinant Dictyostelium discoideum sepiapterin reductase expressed in E. coli. Mol Cells 10:405-10 (2000)
